Automatic matches of the figure's words to Homo sapiens gene names (unchecked): MT-ND1, NDUFA1, SDHD, SDHA, SDHC, MT-ND6, MT-ND4L, MT-ND3, MT-ND5, MT-ND4, MT-ND2, SDHB, UQCRFS1, MT-CYB, UQCRB, CYC1, COX5A, COX7C, COX11, MT-CO1, MT-CO2, COX7B, COX10, COX5B, COX6C, COX7A1, COX17, MT-CO3, COX15, ATP5MC1, ATP5PO, ATP5MF, ATP5MG, ATP5PB, MT-ATP6, ATP12A, ATP5F1A, COX8A
Automatic matches of the figure's words to Mus musculus gene names (unchecked): mt-Nd1, Ndufa1, Sdhd, Sdha, Sdhc, mt-Nd6, mt-Nd4l, mt-Nd3, mt-Nd5, mt-Nd4, mt-Nd2, Sdhb, Uqcrfs1, mt-Cytb, Uqcrb, Cyc1, Cox5a, Cox7c, Cox11, mt-Co1, mt-Co2, Cox7b, Cox10, Cox5b, Cox6c, Cox7a1, Cox17, mt-Co3, Cox15, Atp5mc1, Atp5po, Atp5mf, Atp5mg, Atp5pb, mt-Atp6, Bc1, Atp12a, Atp5f1a, H20, Atp5me, Atp5pd, Cox8a

Caption: Oxidative phosphorylation was implicated as a significantly altered metabolic pathway based on the ranked list enrichment analysis of all genes whose transcripts were detected from PBMC samples. Results of the analysis between ictal vs. interictal (upper panel) and interictal vs. healthy (lower panel) samples are shown. All detected genes are mapped to the pathway map. Original figure was rendered by Pathview
Paper: Identification of disease- and headache-specific mediators and pathways in migraine using blood transcriptomic and metabolomic analysis. Timea Aczél, et al. J Headache Pain. 2021;22(1):117. PMC8493693, F4
Pathway figure: Identification of disease- and headache-specific mediators and pathways in migraine using blood transcriptomic and metabolomic analysis
